Phosphatidylglycerol dihexadec-9-enoyl (cpd15539) in ModelSEED biochemistry

formula C38H70O10P, charge -1, mass 717.0

Synonyms: Phosphatidylglycerol (dihexadec-9-enoyl, n-C16:1)

BiGG pg161

Formed in:
- ATP + hexadecenoate + 2-Acyl-sn-glycero-3-phosphoglycerol hexadec-9-enoyl <=> PPi + AMP + Phosphatidylglycerol dihexadec-9-enoyl (rxn07964, EC 2.3.1.40)
- H2O + cardiolipin tetrahexadec-9-enoyl <=> 1,2-dihexadec-9-enoyl-sn-glycerol 3-phosphate + Phosphatidylglycerol dihexadec-9-enoyl (rxn08223)
- H2O [inside] + ATP [inside] + Phosphatidylglycerol dihexadec-9-enoyl [inside] => ADP [inside] + Phosphate [inside] + H+ [inside] + Phosphatidylglycerol dihexadec-9-enoyl [outside] (rxn09089)
- H2O + Phosphatidylglycerophosphate dihexadec-9-enoyl <=> Phosphate + H+ + Phosphatidylglycerol dihexadec-9-enoyl (rxn09105, EC 3.1.3.27)
Consumed in:
- 2 S-Adenosyl-L-methionine + Phosphatidylglycerol dihexadec-9-enoyl <=> 2 S-Adenosyl-homocysteine + 2 H+ + cyclopropane phosphatidylglycerol dihexadec-9,10-cyclo-anoyl (rxn08207, EC 2.1.1.79)
- 2 Phosphatidylglycerol dihexadec-9-enoyl <=> Glycerol + cardiolipin tetrahexadec-9-enoyl (rxn08230)
- 2-Acyl-sn-glycero-3-phosphoethanolamine hexadec-9-enoyl + Phosphatidylglycerol dihexadec-9-enoyl <=> Glycerophosphoethanolamine + acyl phosphatidylglycerol hexadec-9-enoyl (rxn08828)
- 2-Acyl-sn-glycero-3-phosphoglycerol hexadec-9-enoyl + Phosphatidylglycerol dihexadec-9-enoyl <=> Glycerophosphoglycerol + acyl phosphatidylglycerol hexadec-9-enoyl (rxn08835)
- H2O + Phosphatidylglycerol dihexadec-9-enoyl <=> H+ + hexadecenoate + 2-Acyl-sn-glycero-3-phosphoglycerol hexadec-9-enoyl (rxn09141, EC 3.1.1.32)
- H2O + Phosphatidylglycerol dihexadec-9-enoyl <=> H+ + hexadecenoate + 1-Acyl-sn-glycero-3-phosphoglycerol hexadec-9-enoyl (rxn09162, EC 3.1.1.4)